Complex: ACHE-NRXN1 complex
Species: Homo sapiens
Database: CORUM
Description: The activity and expression levels of AChE control the amount of extracellular acetylcholine, which critically regulates glutamatergic synaptic transmission. When expressed in human embryonic kidney 293 cells, N-glycosylated AChE co-immunoprecipitated with non-O-glycosylated neurexin-1beta, with N-glycosylation of the AChE being required for this co-precipitation to occur (PMID: 24594013). AChE interacts only with neurexin-1beta located in cell membrane (PMID: 24594013).
Synonyms: ACHE-NRXN1B complex
Functions: acetylcholinesterase activity; synaptic transmission, glutamatergic; excitatory synapse
Drugs: Physostigmine, an AChE inhibitor that binds to enzymatic residues in the gorge of AChE, increased the interaction between neurexin-1beta and synaptic AChE (AChE-S), which suggests that the AChE ligand may structurally regulate the interaction of AChE with neurexin (PMID: 24594013). Tacrine was withdrawn from the market in 2013 due to its hepatotoxicity (PMID: 31311169).
Cell line: HEK293 cells
Purification: coimmunoprecipitation
Reference: PMID 24594013

Subunits (2):
- NRXN1 (neurexin 1): Neurexin-1-beta
- ACHE (acetylcholinesterase (Yt blood group)): Acetylcholinesterase
